Organism: Homo sapiens

Regulation collected from pathway and interaction resources:
- ATM (Serine-protein kinase ATM) acts on [this gene product] [SPIKE; PMID 17525332]
- Signalling regulators without a cited paper, each activates [this gene product]: AKT1 [Wang]
- AR (Androgen receptor) regulates transcription of [this gene product] [HTRIdb; PMID 20610535]
- Binding partners, no direction known: ACAP3 [HINT, IntAct; PMID 33961781, 35271311]

Intercellular roles and location: intracellular, plasma membrane

Target: ACAP2
Identifier: Q15057
Protein name: Arf-GAP with coiled-coil, ANK repeat and PH domain-containing protein 2